Type: synthetic organic, approved drug

Targets:
5-HT1A receptor [HTR1A] (agonist, full agonist; pKi 5.6-5.8; human; PMID 9760039, 8935801)
5-HT1B receptor [HTR1B] (agonist, full agonist; pKi 6.3; human; PMID 8935801)
5-HT1D receptor [HTR1D] (agonist, full agonist; pKi 6.2; human; PMID 8935801)
5-ht1e receptor [HTR1E] (agonist, full agonist; pKi 5.7; human; PMID 8935801)
5-HT1F receptor [HTR1F] (agonist, full agonist; pKi 6.5; human; PMID 8935801)
5-HT2A receptor [HTR2A] (antagonist; pKi 8.6-8.9; human; PMID 8935801, 12629531, 12176106, 18308814)
5-HT2C receptor [HTR2C] (antagonist, inverse agonist; pKi 8.1-8.4; human; PMID 12629531, 10991983, 18308814)
5-HT6 receptor [HTR6] (antagonist, inverse agonist; pKi 8.0; human; PMID 8522988, 15821958)
5-HT6 receptor [Htr6] (antagonist, inverse agonist; pKi 7.6-8.6; rat; PMID 8997630, 7908055)
5-HT7 receptor [Htr7] (antagonist; pKi 6.8-7.0; rat; PMID 8997630, 7908055)
5-HT7 receptor [HTR7] (antagonist; pKi 6.5; human; PMID 9720804)
α1A-adrenoceptor [Adra1a] (antagonist; pA2 7.4; rat; PMID 18542932)
α1D-adrenoceptor [Adra1d] (antagonist; pA2 6.4; rat; PMID 18542932)
D2 receptor [DRD2] (antagonist; pKi 8.7; human; PMID 9430133)
H1 receptor [HRH1] (antagonist; pKi 8.7-9.2; human; PMID 8935801, 12629531)

Ligand: olanzapine